Go 6976
Homo sapiens, Comparative Toxicogenomics Database, MeSH C081021

Go 6976 results in decreased activity of protein:
- CHEK1, PDPK1 (PMID 10998351)
- PRKCA (PMID 18357586)

Go 6976 results in increased expression of mRNA:
- CYP11A1, HSD3B1 (PMID 17170093)
- ULBP1 (PMID 21951556)

Go 6976 results in increased phosphorylation of protein:
- CHEK1 (PMID 29074359)

Go 6976 results in increased activity of protein:
- NTS (PMID 18313772)

Go 6976 results in decreased expression of mRNA:
- PRKCA (PMID 16374459)

Go 6976 results in decreased phosphorylation of protein:
- PRKCA (PMID 39171862)

Go 6976 results in decreased expression of protein:
- TNFRSF10B (PMID 17548900)

Interactions in context:
- Go 6976 inhibits the reaction [estradiol-17 beta-glucuronide affects the localization of ABCC2 protein] (PMID 29052767)
- Go 6976 inhibits the reaction [Phorbol 12,13-Dibutyrate results in increased secretion of APP protein modified form] (PMID 19476501)
- Go 6976 inhibits the reaction [Tretinoin results in increased secretion of APP protein modified form] (PMID 19476501)
- Go 6976 inhibits the reaction [Tobacco Smoke Pollution analog results in increased phosphorylation of ATF2 protein] (PMID 26763395)
- Go 6976 inhibits the reaction [Phorbol 12,13-Dibutyrate affects the localization of BACE1 protein] (PMID 19476501)
- [Tetradecanoylphorbol Acetate co-treated with Go 6976] results in increased expression of BTG2 mRNA (PMID 15302583)
- Go 6976 inhibits the reaction [Doxorubicin results in increased expression of CCNB1 protein] (PMID 17320279)
- Go 6976 inhibits the reaction [xanthatin results in decreased stability of CDC25C protein] (PMID 29074359)
- Go 6976 inhibits the reaction [Doxorubicin results in increased phosphorylation of and results in decreased activity of CDK1 protein] (PMID 17320279)
- Go 6976 inhibits the reaction [xanthatin results in increased phosphorylation of CDK1 protein] (PMID 29074359)
- Go 6976 results in decreased phosphorylation of and results in increased activity of CDK1 protein (PMID 17320279)
- xanthatin inhibits the reaction [Go 6976 results in increased phosphorylation of CHEK1 protein] (PMID 29074359)
- Go 6976 inhibits the reaction [Doxorubicin results in increased phosphorylation of and results in increased activity of CHEK2 protein] (PMID 17320279)
- Go 6976 inhibits the reaction [Nicotine results in increased expression of CHRNA5 mRNA] (PMID 18450646)
- Go 6976 inhibits the reaction [Nicotine results in increased expression of CHRNA5 protein] (PMID 18450646)
- Go 6976 inhibits the reaction [Tobacco Smoke Pollution results in increased expression of CHRNA5 mRNA] (PMID 18450646)
- Go 6976 inhibits the reaction [Tobacco Smoke Pollution results in increased expression of CHRNA5 protein] (PMID 18450646)
- CRH protein inhibits the reaction [Go 6976 results in increased abundance of Progesterone] (PMID 17170093)
- CRH protein inhibits the reaction [Go 6976 results in increased expression of CYP11A1 mRNA] (PMID 17170093)
- CRH protein inhibits the reaction [Go 6976 results in increased expression of HSD3B1 mRNA] (PMID 17170093)
- Go 6976 inhibits the reaction [Irinotecan metabolite results in increased phosphorylation of EGFR protein] (PMID 15723263)
- Go 6976 inhibits the reaction [Irinotecan results in increased phosphorylation of EGFR protein] (PMID 15723263)
- Go 6976 inhibits the reaction [N-Methylaspartate results in increased phosphorylation of ELAVL1 protein] (PMID 31945382)
- Go 6976 inhibits the reaction [isophthalate analog results in increased expression of GAP43 protein] (PMID 23643828)
- Go 6976 promotes the reaction [GRP protein modified form results in increased chemical synthesis of Inositol Phosphates] (PMID 18313772)
- Go 6976 inhibits the reaction [Curcumin results in increased expression of HMOX1 protein] (PMID 18357586)
- Go 6976 inhibits the reaction [lead acetate results in increased activity of HRAS protein] (PMID 19133285)
- Go 6976 inhibits the reaction [IL1A protein results in increased secretion of IL6 protein] (PMID 16532021)
- Go 6976 inhibits the reaction [IL1B protein affects the localization of NCF1 protein] (PMID 19281832)
- Go 6976 inhibits the reaction [IL1B protein results in increased abundance of Reactive Oxygen Species] (PMID 19281832)
- Go 6976 inhibits the reaction [IL1B protein results in increased expression of VCAM1 mRNA] (PMID 19281832)
- Go 6976 inhibits the reaction [IL1B protein results in increased expression of VCAM1 protein] (PMID 19281832)
- Go 6976 inhibits the reaction [IL1B protein results in increased phosphorylation of SRC protein] (PMID 19281832)
- Go 6976 inhibits the reaction [pomalidomide promotes the reaction [[Tetradecanoylphorbol Acetate co-treated with Ionomycin] results in increased expression of IL2 protein]] (PMID 16241859)
- Go 6976 inhibits the reaction [Tobacco Smoke Pollution analog results in increased expression of IL6 mRNA] (PMID 26763395)
- Go 6976 inhibits the reaction [Tetradecanoylphorbol Acetate affects the localization of JUN protein] (PMID 20152819, 21354279)
- Go 6976 inhibits the reaction [[cholix toxin, Vibrio cholerae co-treated with TNF protein] results in increased phosphorylation of MAPK1 protein] (PMID 28087840)
- Go 6976 inhibits the reaction [Homocysteine results in increased phosphorylation of MAPK1 protein] (PMID 16251475)
- Go 6976 inhibits the reaction [Tetradecanoylphorbol Acetate results in increased phosphorylation of MAPK1 protein] (PMID 20152819, 21354279)
- Go 6976 inhibits the reaction [[cholix toxin, Vibrio cholerae co-treated with TNF protein] results in increased phosphorylation of MAPK3 protein] (PMID 28087840)
- Go 6976 inhibits the reaction [Homocysteine results in increased phosphorylation of MAPK3 protein] (PMID 16251475)
- Go 6976 inhibits the reaction [Tetradecanoylphorbol Acetate results in increased phosphorylation of MAPK3 protein] (PMID 20152819, 21354279)
- Go 6976 inhibits the reaction [[cholix toxin, Vibrio cholerae co-treated with TNF protein] results in increased phosphorylation of MAPK8 protein] (PMID 28087840)
- Go 6976 promotes the reaction [puag-haad results in decreased expression of MMP1 protein] (PMID 39171862)
- Go 6976 inhibits the reaction [Tetradecanoylphorbol Acetate results in increased activity of MMP9 protein] (PMID 19804834)
- Go 6976 inhibits the reaction [Tetradecanoylphorbol Acetate results in increased expression of MMP9 mRNA] (PMID 21354279)
- Go 6976 inhibits the reaction [Tetradecanoylphorbol Acetate results in increased expression of MMP9 protein] (PMID 21354279)
- Go 6976 inhibits the reaction [Tetradecanoylphorbol Acetate results in increased secretion of and results in increased activity of MMP9 protein] (PMID 20152819)
- Go 6976 inhibits the reaction [Tetradecanoylphorbol Acetate results in increased secretion of MMP9 protein] (PMID 21354279)
- Go 6976 inhibits the reaction [Tetradecanoylphorbol Acetate results in decreased activity of NTS protein] (PMID 18313772)
- Go 6976 promotes the reaction [NTS protein results in increased chemical synthesis of Inositol Phosphates] (PMID 18313772)
- Tetradecanoylphorbol Acetate inhibits the reaction [Go 6976 results in increased activity of NTS protein] (PMID 18313772)
- Go 6976 inhibits the reaction [[cholix toxin, Vibrio cholerae co-treated with TNF protein] results in increased cleavage of PARP1 protein] (PMID 28087840)
- Go 6976 inhibits the reaction [Tobacco Smoke Pollution analog results in increased expression of PLD1 mRNA] (PMID 26763395)
- Go 6976 inhibits the reaction [Tobacco Smoke Pollution analog results in increased phosphorylation of PLD1 protein] (PMID 26763395)
- Go 6976 inhibits the reaction [PLD2 protein promotes the reaction [epigallocatechin gallate results in increased expression of PTGS2 protein]] (PMID 15210717)
- Go 6976 inhibits the reaction [isophthalate analog affects the localization of PRKCA protein] (PMID 23643828)
- Go 6976 promotes the reaction [puag-haad results in decreased phosphorylation of PRKCA protein] (PMID 39171862)
- Go 6976 results in decreased expression of and results in decreased activity of PRKCA protein (PMID 16374459)
- Go 6976 inhibits the reaction [Phorbol 12,13-Dibutyrate results in increased expression of PSEN1 protein] (PMID 19476501)
- Go 6976 inhibits the reaction [Tretinoin results in increased expression of PSEN1 protein] (PMID 19476501)
- Go 6976 inhibits the reaction [epigallocatechin gallate results in increased expression of PTGS2 protein] (PMID 15210717)
- Go 6976 inhibits the reaction [Tetradecanoylphorbol Acetate results in increased expression of PTGS2 protein] (PMID 19804834)
- Go 6976 inhibits the reaction [Tetradecanoylphorbol Acetate affects the localization of RELA protein] (PMID 20152819, 21354279)
- Go 6976 inhibits the reaction [N-Methylaspartate results in decreased expression of and results in decreased activity of SIRT1 protein] (PMID 31945382)
- Go 6976 inhibits the reaction [N-Methylaspartate results in decreased expression of SIRT1 mRNA] (PMID 31945382)
- Go 6976 inhibits the reaction [Tetradecanoylphorbol Acetate results in increased expression of SOD2 mRNA] (PMID 21705328)
- Go 6976 inhibits the reaction [Tetradecanoylphorbol Acetate results in increased expression of SOD2 protein] (PMID 21705328)
- Go 6976 promotes the reaction [puag-haad results in decreased expression of SP1 protein] (PMID 39171862)
- Go 6976 inhibits the reaction [Tretinoin results in increased activity of STS protein] (PMID 16178010)
- Go 6976 inhibits the reaction [Tetradecanoylphorbol Acetate promotes the reaction [benz(a)anthracene results in increased expression of TFF1 mRNA]] (PMID 22643241)
- Go 6976 inhibits the reaction [Quercetin results in increased expression of TNFRSF10B protein] (PMID 17548900)
- Go 6976 inhibits the reaction [isopentenyl pyrophosphate results in increased expression of VDR protein] (PMID 15879110)
- Go 6976 inhibits the reaction [[Ethanol co-treated with sodium arsenite] results in increased expression of VEGFA mRNA] (PMID 18210215)

Effects on cell and tissue processes:
- Go 6976 promotes the reaction [Lidocaine results in increased apoptotic process], in Gingiva, Fibroblasts, Cells, Cultured (PMID 21047305)
- Go 6976 inhibits the reaction [Baclofen results in decreased cell chemotaxis], in Leukocytes, Mononuclear (PMID 20201957)
- Go 6976 promotes the reaction [puag-haad results in decreased cell chemotaxis], in Kidney, Cell Line, Tumor (PMID 39171862)
- Go 6976 promotes the reaction [puag-haad results in decreased cell migration], in Kidney, Cell Line, Tumor (PMID 39171862)
- Go 6976 promotes the reaction [cadmium acetate results in decreased cell population proliferation], in Nasal Septum, Cell Line, Tumor (PMID 21787718)
- Go 6976 inhibits the reaction [N-Methylaspartate results in decreased cellular metabolic process], in Neurons, Cell Line, Tumor (PMID 31945382)
- 2,2',4,4'-tetrabromodiphenyl ether inhibits the reaction [Go 6976 results in increased cellular response to DNA damage stimulus], in MCF-7 Cells (PMID 27589474)
- 5-OH-BDE-47 inhibits the reaction [Go 6976 results in increased cellular response to DNA damage stimulus], in Ovary, Cell Line, Tumor (PMID 27589474)
- 5-OH-BDE-47 inhibits the reaction [Go 6976 results in increased cellular response to DNA damage stimulus], in MCF-7 Cells (PMID 27589474)
- 6-OH-BDE-47 inhibits the reaction [Go 6976 results in increased cellular response to DNA damage stimulus], in Ovary, Cell Line, Tumor (PMID 27589474)
- 6-OH-BDE-47 inhibits the reaction [Go 6976 results in increased cellular response to DNA damage stimulus], in MCF-7 Cells (PMID 27589474)
- Go 6976 results in increased cellular response to DNA damage stimulus, in Ovary, Cell Line, Tumor (PMID 27589474)
- Go 6976 results in increased cellular response to DNA damage stimulus, in MCF-7 Cells (PMID 27589474)
- Go 6976 results in decreased mitotic DNA replication checkpoint signaling, in Lung, Cell Line, Tumor (PMID 29074359)
- Go 6976 inhibits the reaction [[Quercetin co-treated with TNFSF10 protein] results in increased positive regulation of cell death], in Lung, Cell Line, Tumor (PMID 17548900)
- Go 6976 results in decreased positive regulation of cell population proliferation, in Lung, Cell Line, Tumor (PMID 29074359)
- Go 6976 inhibits the reaction [Tetradecanoylphorbol Acetate results in increased positive regulation of protein kinase C activity], in Prostate, Cell Line, Tumor (PMID 18313772)
- Go 6976 inhibits the reaction [N-Methylaspartate results in increased protein kinase C activity], in Neurons, Cell Line, Tumor (PMID 31945382)
- Go 6976 results in decreased protein kinase C signaling, in Prostate, Cell Line, Tumor (PMID 18313772)
- Go 6976 inhibits the reaction [estradiol-17 beta-glucuronide affects protein localization], in Caco-2 Cells, Cell Membrane (PMID 29052767)
- Go 6976 inhibits the reaction [[estradiol-17 beta-glucuronide affects protein localization] which affects the localization of ABCC2 protein], in Caco-2 Cells, Cell Membrane (PMID 29052767)
